IL17RE
Organism: Homo sapiens
Identifier: Q8NFR9
Protein name: Interleukin-17 receptor E

Regulation collected from pathway and interaction resources:
1. IL17C (Interleukin-17C) activates IL17RE [CellTalkDB, Guide2Pharma, KEGG, UniProt, connectomeDB2020, scConnect; PMID 21993849, 21993848]
2. AR (Androgen receptor) regulates transcription of IL17RE [HTRIdb; PMID 20610535]

Intercellular roles and location: cell surface, extracellular, intracellular, ligand, plasma membrane, plasma membrane transmembrane, receptor, secreted, transmembrane